omadacycline
Homo sapiens, Comparative Toxicogenomics Database, MeSH C000591640

Omadacycline binds to protein:
- CHRM2 (PMID 27324778)

Interactions in context:
- ABCB1 protein results in increased transport of omadacycline (PMID 27499331)
- [zosuquidar trihydrochloride results in decreased activity of ABCB1 protein] which results in decreased transport of omadacycline (PMID 27499331)
